Candidate Homo sapiens genes, from OCR of the figure and alias matching: AKT1S1, FABP4, NFKB1, NFKB2, REL, RELA, RELB, STAT3, IL6, ALDH1A1

Caption: Breast cancer cells originate from either lobules or ducts. FABP4 (red staining) is mainly expressed in tumor stroma, particularly in tumor-associated macrophages (green), inducing protumor interleukin (IL)-6 production via the nuclear factor kappa B (NF-κB)/miR-29b pathway in macrophages. Circulating FABP4 released by adipocytes (yellow) during obesity enhances IL-6/STAT3/ALDH1 activity in breast/mammary tumor cells (gray), leading to an enhanced stem cell-like phenotype and tumor progression. Abbreviations: ALDH1, aldehyde dehydrogenase 1; PIPs, phosphatidylinositol phosphates; STAT3, signal transducer and activator of transcription 3.
Paper: FABP4: A New Player in Obesity-Associated Breast Cancer. Jun Zeng, et al. Trends Mol Med. ;26(5):437-440. PMC7646254, F1
Pathway figure: Fatty Acid Binding Protein 4 (FABP4) Promotes Breast Cancer Development
